MNXR164410: reaction in the MetaNetX namespace

Reaction: (5Z,8Z,11Z,14Z)-eicosatetraenoate (MNXM1107770) + a reduced flavin (MNXM728238) + O2 (MNXM735438) = an oxidized flavin (MNXM729100) + 20-hydroxy-(5Z,8Z,11Z,14Z)-eicosatetraenoate (MNXM732711) + H2O (WATER)
Not balanced or not checked.
Compounds:
- (5Z,8Z,11Z,14Z)-eicosatetraenoate (MNXM1107770; chebi:32395), C20H31O2, charge -1, SMILES CCCCC/C=C\C/C=C\C/C=C\C/C=C\CCCC(=O)[O-]
- a reduced flavin (MNXM728238; chebi:62787), C12H11N4O2*, charge 0, SMILES [*]N1C2=CC(C)=C(C)C=C2NC2=C1NC(=O)NC2=O
- O2 (MNXM735438; chebi:15379), O2, charge 0, SMILES O=O
- an oxidized flavin (MNXM729100; chebi:60531), C12H8N4O2*, charge -1, SMILES [*]N1C2=CC(C)=C(C)C=C2N=C2C(=O)[N-]C(=O)N=C21
- 20-hydroxy-(5Z,8Z,11Z,14Z)-eicosatetraenoate (MNXM732711; chebi:76624), C20H31O3, charge -1, SMILES O=C([O-])CCC/C=C\C/C=C\C/C=C\C/C=C\CCCCCO
- H2O (WATER; mnx:WATER), H2O, charge 0, SMILES [H]O[H]
EC numbers: 1.14.14

The same reaction in each source database:
- MetaCyc RXN-19677: arachidonate + a reduced [NADPH-hemoprotein reductase] + dioxygen => 20-hydroxyarachidonate + an oxidized [NADPH-hemoprotein reductase] + H2O
